# A0A494B9M4
Organism: Mus musculus

Receptors in cell-cell communication lists:
Cd4 (T-cell surface glycoprotein CD4): listed by OmniPath ligrecextra; PMID 21900604, 11535811, 22431638